Organism: Homo sapiens
Modification: ubiquitination

Substrates and sites (the sources may list a subunit or partner of the modifying enzyme):
- RIGI: Lys181 [SIGNOR; PMID 26471729]

Enzyme: VCP
Protein name: Transitional endoplasmic reticulum ATPase